# Sauraur_010100012654 regulon

Organism: Staphylococcus aureus subsp. aureus USA300_TCH1516
Source: Abasy Atlas

Targets (4):
- Sauraur_010100012654, possible transcriptional regulator
- USA300HOU_0355, MATE family multi-antimicrobial extrusion protein
- Sauraur_010100012659, MATE family multi-antimicrobial extrusion protein
- USA300HOU_0354, transcriptional regulator
